Complex: Mitotic Checkpoint Complex
Organism: Schizosaccharomyces pombe 972h-
Complex Portal accession: CPX-3924
Also called: MCC complex
Assembly: Heterotrimer

Acts as a crucial surveillance mechanism to ensure faithful chromosome segregation. MCC prevents the onset of anaphase until all chromosomes are properly attached with the spindle microtubules. The checkpoint can be considered as a signal transduction pathway. The activation of the checkpoint is initiated when unoccupied kinetochores or kinetochores lacking tension are detected in the cell. The MCC prevents premature chromosome segregation by inhibiting the APC/C-CDC20 holoenzyme, an E3 ubiquitin ligase responsible for targeting securin (P21135) and cyclin B for degradation.

Properties: Assembles into a triangular heterotrimer, with mad3 forming inter-subunit interactions with mad2 and cdc20

Gene Ontology: mitotic checkpoint complex (GO:0033597); anaphase-promoting complex binding (GO:0010997); kinetochore (GO:0000776); enzyme inhibitor activity (GO:0004857); mitotic spindle assembly checkpoint (GO:0007094); kinetochore (GO:0000776)

Components:
- mad2 (Mitotic spindle checkpoint component mad2, UniProt O14417), 1 copy
- mad3 (Mitotic spindle checkpoint component mad3, UniProt O59767), 1 copy
- slp1 (WD repeat-containing protein slp1, UniProt P78972), 1 copy

PDB structures: 4aez
Evidence: physical interaction evidence used in manual assertion (ECO:0000353); intact:EBI-15975556
References: PMID 28920074